A lipid-related gene of Rattus norvegicus (LIPID MAPS Proteome Database).

Summary: binds and transports retinol; plays a role in vitamin A metabolism [RGD, Feb 2006]
Function: Intracellular transport of retinol.
Similarity: Belongs to the calycin superfamily. Fatty-acid binding protein (FABP) family
Subcellular Location: Cytoplasm.
Reactome pathways: Disease; Diseases associated with visual transduction; Retinoid cycle disease events; Retinoid metabolism and transport; Signal Transduction; The canonical retinoid cycle in rods (twilight vision); Visual phototransduction
GO function: retinal binding (IEA); retinol binding (IDA); transporter activity (IEA)
GO process: regulation of granulocyte differentiation (IEA); response to vitamin A (IEA); retinoic acid biosynthetic process (IEP); retinol metabolic process (IDA)
GO component: cell body (IDA); cytosol (IDA)
Domains: Calycin; Calycin-like; Cytosolic fatty-acid binding; Lipocalin/cytosolic fatty-acid binding domain

The entry described above is Rbp1, retinol binding protein 1, cellular (Rattus norvegicus).